prostratin
Homo sapiens, Comparative Toxicogenomics Database, MeSH C070999

Prostratin results in increased expression of protein:
- CD69, IL2RA (PMID 27067814)

Interactions in context:
- OTX015 inhibits the reaction [prostratin results in increased expression of CD69 protein] (PMID 27067814)
- OTX015 inhibits the reaction [prostratin results in increased expression of IL2RA protein] (PMID 27067814)

Effects on cell and tissue processes:
- (+)-JQ1 compound promotes the reaction [prostratin results in increased release from viral latency], in Blood (PMID 25822022)
- prostratin promotes the reaction [10-((3-hydroxy-4-methoxybenzylidene))-9(10H)-anthracenone results in increased release from viral latency], in Cell Line, Transformed (PMID 26225566)
- prostratin promotes the reaction [GSK1210151A results in increased release from viral latency], in Cell Line, Transformed (PMID 26225566)
- prostratin promotes the reaction [(+)-JQ1 compound results in increased release from viral latency], in Cell Line, Transformed (PMID 26225566)
- prostratin promotes the reaction [molibresib results in increased release from viral latency], in Cell Line, Transformed (PMID 26225566)
- prostratin promotes the reaction [OTX015 results in increased release from viral latency], in Jurkat Cells (PMID 27067814)
- prostratin results in increased release from viral latency, in Blood (PMID 25822022)
- prostratin results in increased release from viral latency, in Cell Line, Transformed (PMID 26225566)
- prostratin results in increased release from viral latency, in Jurkat Cells (PMID 27067814)
- romidepsin promotes the reaction [prostratin results in increased release from viral latency], in Blood (PMID 25822022)
